semaxanib-resistant FLT3 mutants

Organism: Homo sapiens
Source: Reactome R-HSA-9702577

Semaxanib, also known as SU5614, is an investigational type I tyrosine kinase inhibitor with activity against a wide range of receptor tyrosine kinases. It is not currently approved for clinical use. This pathway describes FLT3 mutants that show resistance to semaxanib-mediated inhibition (Yee et al, 2002; Spiekermann et al, 2003).
References, PMID: 12406902, 12351406

Part of: Drug resistance of FLT3 mutants

Steps:

Reaction 1: semaxanib-resistant FLT3 mutants don't bind semaxanib
Failed reaction: it does not take place, and no products form. Normal inputs: semaxanib-resistant FLT3 mutants [plasma membrane] + SU5416 [cytosol]
The following FLT3 mutants are resistant to inhibition by semaxanib:
FLT3 D835N (partial: Bagrintseva et al, 2005)
FLT3 D835Y (partial: Bagrintseva et al, 2005)
Where:
  semaxanib-resistant FLT3 mutants = any of FLT3 D835N dimer, FLT3 D835Y dimer
  FLT3 D835N dimer = complex of 2 FLT3 D835N
  FLT3 D835Y dimer = complex of 2 FLT3 D835Y
  SU5416 = semaxanib [Guide to Pharmacology:5056]
References, PMID: 15626738

Genes (1): FLT3